2'-hydroxy 3,7,3',4'-tetramethylquercetin (cpd33934) in ModelSEED biochemistry

formula C19H18O8, charge 0, mass 374.346; SMILES COc1cc(O)c2c(=O)c(OC)c(-c3ccc(OC)c(OC)c3O)oc2c1; InChIKey JKYUARFXWFHBMT-UHFFFAOYSA-N

MetaCyc CPD-14854

Formed in:
- S-Adenosyl-L-methionine + 2'-hydroxy 3,7,4'-trimethylquercetin <=> S-Adenosyl-homocysteine + H+ + 2'-hydroxy 3,7,3',4'-tetramethylquercetin (rxn40660)
Consumed in:
- UDP-glucose + 2'-hydroxy 3,7,3',4'-tetramethylquercetin => UDP + H+ + 3,7,3',4'-tetramethylquercetin 2'-O-beta-D-glucoside (rxn46180)